A KEGG ortholog group

Reactions catalysed:
- (S)-Lactaldehyde + NADP+ <=> Methylglyoxal + NADPH + H+ (R02260)

Pathways:
- Pyruvate metabolism (map00620)
- Propanoate metabolism (map00640)
- Metabolic pathways (map01100)

Functional classification:
- Enzymes > 1. Oxidoreductases > 1.1  Acting on the CH-OH group of donors > 1.1.1  With NAD+ or NADP+ as acceptor > 1.1.1.283  methylglyoxal reductase (NADPH)

The ortholog described above: methylglyoxal/glyoxal reductase
KEGG ortholog K23257
Symbol: yvgN
EC: 1.1.1.283, 1.1.1.-

Genes in model organisms:
- Bacillus subtilis subsp. subtilis 168: ytbE, yvgN

Cross-references:
- COG: COG0656
- GO: 0043892

References:
- Sakai A et al. Glycolaldehyde-forming route in Bacillus subtilis in relation to vitamin B6 biosynthesis. J Biosci Bioeng 91:147-52 (2001) doi:10.1016/S1389-1723(01)80057-8
